SUSD2 (Homo sapiens): relations recorded in Comparative Toxicogenomics Database
This database curates links between chemicals and genes. Its gene-to-gene pairs are inferred by rule, often only because both genes are linked to the same chemical, so the cited papers may not show a direct effect.

SUSD2 has its expression controlled by NAT10 [PMID 35877022]; NOG [PMID 27188386]; TGFB1 [PMID 30165855].
SUSD2 is affected by 17beta-estradiol [PMID 30165855]; N(alpha)-methyl-L-tryptophan [PMID 31054353]; Resveratrol [PMID 23557933]; aflatoxin B1 [PMID 30157460]; aristolochic acid A [PMID 33212167]; arsenite(3-) [PMID 23974009]; benzo[a]pyrene [PMID 22228805, 27901495, 32234424]; bis(2-ethylhexyl) phthalate [PMID 31163220]; cadmium atom [PMID 35301059, 37325564]; carbamazepine [PMID 25979313]; cisplatin [PMID 27392435]; dexamethasone [PMID 25047013]; dorsomorphin [PMID 27188386]; doxorubicin [PMID 29803840]; entinostat [PMID 26272509, 27188386]; nickel atom [PMID 24768652, 25583101]; ozone [PMID 35430440]; panobinostat [PMID 26272509, 27188386]; perfluorobutyric acid [PMID 36251517]; perfluorooctanoic acid [PMID 36251517]; propanal [PMID 26079696]; sodium arsenite [PMID 34032870]; triclosan [PMID 30510588]; tungsten molecular entity [PMID 28666766]; valproic acid [PMID 25979313, 29154799].